CEG1 (SGD:S000003098)
Organism: Saccharomyces cerevisiae S288C
Type: Gene Ontology causal activity model

Annotated activities:
- CEG1 has mRNA guanylyltransferase activity [PMID 8718687]
- CEG1 acts in positive regulation of transcription by RNA polymerase II [PMID 15226422]
- CEG1 acts in 7-methylguanosine mRNA capping [PMID 8718687]
- CEG1 acts in tRNA processing [PMID 27348091]
Other statements:
- CEG1 (located in nucleus) [PMID 9832501]
- CEG1 (part of mRNA capping enzyme complex) [PMID 9710603]